Participants:
- (2Z,6Z)-farnesyl diphosphate [2-cis,6-cis-farnesyl diphosphate(3−)]: CHEBI:60374; formula C15H25O7P2, charge -3; SMILES CC(C)=CCC/C(C)=C\CC/C(C)=C\COP(=O)([O-])OP(=O)([O-])[O-]
- (E)-gamma-bisabolene [(E)-γ-bisabolene]: CHEBI:49239; formula C15H24, charge 0; SMILES CC(C)=CCC/C(C)=C1/CC=C(C)CC1
- diphosphate [diphosphate(3−)]: CHEBI:33019; formula HO7P2, charge -3; SMILES O=P([O-])([O-])OP(=O)([O-])O
Reaction SMILES (left to right): CC(C)=CCC/C(C)=C\CC/C(C)=C\COP(=O)([O-])OP(=O)([O-])[O-]>>CC(C)=CCC/C(C)=C1/CC=C(C)CC1.O=P([O-])([O-])OP(=O)([O-])O
Status: approved, chemically balanced.

Enzymes curated in Swiss-Prot (4 proteins, 2 organisms):
- Solanum habrochaites (Wild tomato) (Lycopersicon hirsutum): TPS17, Terpene synthase 17 (G8H5N0; physiological direction left-to-right; experimental; PMID:21818683); TPS14b, Sesquiterpene synthase 14b (G8H5N1; physiological direction left-to-right; experimental; PMID:21818683)
- Solanum lycopersicum (Tomato) (Lycopersicon esculentum): TPS17, Terpene synthase 17 (G5CV52; physiological direction left-to-right; experimental; PMID:21818683); TPS14, Sesquiterpene synthase 14 (G5CV54; physiological direction left-to-right; experimental; PMID:21813655)

Literature: PMID:21818683

These participants make up RHEA:68468: (2Z,6Z)-farnesyl diphosphate = (E)-gamma-bisabolene + diphosphate
